Biosynthesis of isatropolone A, isotropolone B, isotropolone C in Streptomyces sp.

Organism: Streptomyces sp. (NCBI taxon 1931)
Biosynthetic class: PKS
Locus: KX891214.1
Annotation: completeness unknown, quality questionable.

Compounds
- isatropolone A: bioactivity: antiviral
- isotropolone B: bioactivity: antiviral
- isotropolone C: bioactivity: antiviral

Genes, in cluster order
- ARG41904.1: IstA. predicted role: regulatory
- ARG41905.1: IstB. predicted role: regulatory
- ARG41906.1: IstC. predicted role: biosynthetic, additional; domain order oMT
- ARG41907.1: IstD. predicted role: transport
- ARG41908.1: IstE. predicted role: biosynthetic, additional
- ARG41909.1: IstF. predicted role: regulatory
- ARG41910.1: IstG. predicted role: biosynthetic, additional; domain order PP-binding
- ARG41911.1: IstH. predicted role: biosynthetic; domain order PKS_KS(Iterative-KS)
- ARG41912.1: IstI. predicted role: biosynthetic; domain order PKS_KS(Modular-KS)
- ARG41913.1: IstJ. predicted role: regulatory
- ARG41914.1: IstK. predicted role: biosynthetic, additional; domains MGT
- ARG41915.1: IstL. predicted role: biosynthetic, additional; domains Acyl-CoA_dh_N
- ARG41916.1: IstM. predicted role: biosynthetic, additional; domain order Polyketide_cyc
- ARG41917.1: IstN
- ARG41918.1: IstO. predicted role: biosynthetic, additional; domains PF00881
- ARG41919.1: IstP. predicted role: biosynthetic, additional; domain order ACP
- ARG41920.1: IstQ. predicted role: other
- ARG41921.1: IstR. predicted role: biosynthetic, additional; domains fabH
- ARG41922.1: IstS. predicted role: biosynthetic, additional; domains p450
- ARG41923.1: IstT. predicted role: biosynthetic, additional; domain order PKS_ER
- ARG41924.1: IstU. predicted role: biosynthetic, additional; domain order PKS_AT

References: PMID 28371116